# 2-Acetamidofluorene
KEGG compound C02778
Also called: N-2-Fluorenylacetamide

Properties
Formula: C15H13NO
Exact mass: 223.0997
Mol weight: 223.27

Reactions
2-Acetamidofluorene + NAD+ + H2O <=> N-Hydroxy-2-acetamidofluorene + NADH + H+ (R04046, EC 1.7.1.12)
2-Acetamidofluorene + NADP+ + H2O <=> N-Hydroxy-2-acetamidofluorene + NADPH + H+ (R04047, EC 1.7.1.12)

Cross-references
CAS: 53-96-3
PubChem: 5729
ChEBI: 17356
PDB-CCD: AFF[PDBj]
NIKKAJI: J2.312D
